# POU4F2 (POU class 4 homeobox 2)

Organism: Homo sapiens
Source: CollecTRI2
Regulator class: DNA-binding transcription factor
Content: signed links from curated resources and from text mining of abstracts (ExTRI2); counts in brackets are statements of an increase or a decrease

Activated targets (25):
- SOX11 (SRY-box transcription factor 11): ExTRI2; PMID 23649630
- RIT2 (Ras like without CAAX 2): GOA; PMID 23805044
- GPHA2 (glycoprotein hormone subunit alpha 2): ExTRI2; PMID 7797498
- GAP43 (growth associated protein 43): ExTRI2 (5 up, 0 down); PMID 25786379, 25587060, 11812828
- SLC2A4 (solute carrier family 2 member 4): ExTRI2, GOA (2 up, 0 down); PMID 26670484, 33712567, 31413277
- BAX (BCL2 associated X, apoptosis regulator): ExTRI2, GOA, GEREDB, NTNU Curated (6 up, 0 down); PMID 17145718, 31413277, 25356872
- HSP90AA1 (heat shock protein 90 alpha family class A member 1): ExTRI2, TRRUST, GEREDB (3 up, 0 down); PMID 15818685
- PMAIP1 (phorbol-12-myristate-13-acetate-induced protein 1): ExTRI2, GOA; PMID 25356872
- AKT1 (AKT serine/threonine kinase 1): ExTRI2 (2 up, 0 down); PMID 27587945
- GLI1 (GLI family zinc finger 1): ExTRI2; PMID 34327778
- PTCH1 (patched 1): ExTRI2; PMID 34327778
- TP53 (tumor protein p53): ExTRI2; PMID 17145718
- CDK4 (cyclin dependent kinase 4): ExTRI2, GEREDB (4 up, 0 down); PMID 14726699, 33712567, 16152597
- HSPB1 (heat shock protein family B (small) member 1): ExTRI2, GEREDB, NTNU Curated (7 up, 0 down); PMID 15833836, 18368538, 21279488, 30613365
- DDC (dopa decarboxylase): ExTRI2; PMID 9602135, 11311976
- ACE (angiotensin I converting enzyme): GOA; PMID 26670484
- EREG (epiregulin): ExTRI2; PMID 10526314
- ONECUT2 (one cut homeobox 2): ExTRI2; PMID 21830221
- HSPB2 (heat shock protein family B (small) member 2): ExTRI2 (6 up, 0 down); PMID 15833836
- TAC3 (tachykinin precursor 3): ExTRI2; PMID 37983249
- BCL2 (BCL2 apoptosis regulator): ExTRI2 (3 up, 0 down); PMID 27587945
- CCND1 (cyclin D1): ExTRI2, HTRI, TRRUST, GOA, GEREDB, DoRothEA_A (8 up, 0 down); PMID 17637757, 33712567, 31413277
- NOS2 (nitric oxide synthase 2): ExTRI2 (2 up, 0 down); PMID 9878805
- SOX4 (SRY-box transcription factor 4): ExTRI2; PMID 23649630
- THY1 (Thy-1 cell surface antigen): ExTRI2; PMID 37547921

Repressed targets (9):
- BRCA1 (BRCA1 DNA repair associated): ExTRI2, GEREDB (0 up, 5 down); PMID 10597274, 14726699
- DLX1 (distal-less homeobox 1): ExTRI2 (0 up, 2 down); PMID 21875655
- DLX2 (distal-less homeobox 2): ExTRI2; PMID 21875655
- GSK3B (glycogen synthase kinase 3 beta): ExTRI2, GOA (0 up, 2 down); PMID 26670484, 33712567
- INA (internexin neuronal intermediate filament protein alpha): ExTRI2 (1 up, 2 down); PMID 7852360, 8713067
- JUP (junction plakoglobin): NTNU Curated; PMID 16152597
- NR4A2 (nuclear receptor subfamily 4 group A member 2): ExTRI2, GEREDB (0 up, 2 down); PMID 19692620
- POU4F1 (POU class 4 homeobox 1): ExTRI2, GEREDB (1 up, 3 down); PMID 9223099, 7852360, 8662774, 8735273, 8537352, 24608965, 8290353
- SNAP25 (synaptosome associated protein 25): ExTRI2 (1 up, 2 down); PMID 9223099, 9037543, 8713067

Targets with no sign in the literature, given a positive sign by the database's default rules (7):
- CPNE4 (copine 4): ExTRI2; PMID 30866042
- EOMES (eomesodermin): ExTRI2, GEREDB; PMID 18077589
- GRN (granulin precursor): ExTRI2; PMID 18460603
- MSTN (myostatin): ExTRI2, GEREDB; PMID 14973295
- PAX6 (paired box 6): ExTRI2; PMID 10526314
- PRND (prion like protein doppel): ExTRI2; PMID 15094508
- SHH (sonic hedgehog signaling molecule): ExTRI2, GEREDB; PMID 14973295, 33712567
